Sesquiterpenoid phytoalexins from solanaceous plants
Detoxification of the solanaceous phytoalexins rishitin, lubimin, oxylubimin and solavetivone via a cytochrome P450 oxygenase. Maurizio Camagna, et al. Plant Signal Behav. 2020;15(2):1707348. PMC7053949, F1

Sesquiterpenoid phytoalexins from solanaceous plants. Molecular structures and proposed pathways for synthesis of sesquiterpenoid phytoalexins in solanaceous plants. Farnesyl diphosphate (FPP) is the common precursor for all compounds, which leads to two separate pathways. The yellow pathway generates solavetivone-type phytoalexins and is present in potato and tomato. The blue pathway leads to the formation of capsidiol and debneyol and is found in Nicotiana benthamiana. In potato tubers, detoxification of rishitin was found to result in rishitin-M1 and rishitin-M2 as depicted in the gray pathway. Solid arrows: Enzymes have been characterized. Dotted arrows: enzyme unknown and intermediates may exist. EAS, 5-epi-aristolochene synthase; EAH (5-epi-aristolochene dihydroxylase; HPS, Hyoscyamus muticus premnaspirodiene synthase; HPO H. muticus premnaspirodiene oxygenase.

Possible Homo sapiens genes, matched automatically to the figure's text: ADHFE1, FGL1, HPS1, AP3B1, MSX2
